A biosynthetic gene cluster
Organism: Streptomyces sp. NRRL S-4 (NCBI taxon 1519471)
Biosynthetic class: ribosomal, RiPP
Locus: LGKJ01000112.1, positions 86914-98680. Evidence linking the locus to the compound: Heterologous expression
Annotation: completeness unknown, quality questionable.

Genes, in cluster order
- ADK82_11800 (KPC82018.1; 336 aa, - strand): FMN-linked alkanal monooxygenase. predicted role: other
- ADK82_11805 (KPC82467.1; 259 aa, - strand): hypothetical protein
- ADK82_11815 (KPC82019.1; 271 aa, - strand): hypothetical protein
- ADK82_11825 (KPC82020.1; 240 aa, - strand): hypothetical protein. predicted role: biosynthetic; domains TfuA
- ADK82_11830 (KPC82021.1; 455 aa, - strand): hypothetical protein. predicted role: biosynthetic; domains YcaO
- ADK82_11835 (KPC82468.1; 372 aa, - strand): hypothetical protein
- ADK82_11845 (KPC82022.1; 330 aa, - strand): hypothetical protein
- ADK82_11850 (KPC82023.1; 302 aa, - strand): hypothetical protein. predicted role: biosynthetic; domains HopA1
- ADK82_11855 (KPC82024.1; 287 aa, - strand): hypothetical protein. predicted role: biosynthetic; domains APH
- ADK82_11860 (KPC82025.1; 79 aa, - strand): hypothetical protein

References: PMID 34123341

This cluster makes thiostreptamide S4 (MIBiG BGC0002560).

Compounds
- thiostreptamide S4: SMILES CCC(C)[C@H](NC(=S)[C@H](C)NC(=O)[C@H](C)NC(=S)[C@H](CCSC)NC(=S)[C@@H](NC(=O)C(C)=O)C(C)C)C(=S)N[C@@H](C)C(=O)N[C@@H]1C(=O)N[C@@H](C(C)C)C(=O)N[C@@H](C)C(=O)N[C@@H](CC2=CC=C(OC)C=C2)C(=O)N[C@@H](C(O)C2=C[N+](C)=CN2C)C(=O)NC=CS[C@@H]1C; bioactivity: cytotoxic; database ids npatlas:NPA032839